ATIAS_0.3NETWORK_CLUSTER_8
Arabidopsis thaliana, PlantGSEA

Enriched GO terms: plastid; organelle lumen  from  Atias et al. BMC Syst Biol. 2009; 3: 86

Collection: other

Genes (118):
AT2G03750, GSTU18, CAF2, AT5G14260, AT3G19480, AT2G37660, AT5G52960, NAF1, AT5G35970, AT1G55890, AT1G12800, FTSH1, AT5G55220, ATAB2, NOF1, AT2G40400, AT5G03880, NOV, ADSS, AT2G40430, AT3G15520, GLYR2, STN7, AT5G13770, AMK2,
AT2G35260, AT1G12250, FdC2, EGY2, AT1G22850, AT3G56010, HCF173, HSP60-3A, AT3G11250, YCF37, AGD2, AT5G47190, PSY, SKB1, RPL9, pde191, PLR1, AT5G20890, G6PD1, AT4G28200, AT3G02690, EIF4E, AT3G23940, AT1G22700, AT4G15640,
EIF3A, MEE21, ABC4, AT1G64880, GLK2, AT2G27680, AT2G29180, AT5G16070, EMB3143, AT5G17670, AT4G26600, EDA3, AT2G26340, AT1G64355, AT1G04350, AT5G64460, HEME2, AT5G43960, AT2G35605, AT5G64380, RRF, NDF5, NACA2, AT3G03960, AT4G02530,
VDAC1, PHT4;1, AT5G53490, CPSRP54, AT5G58330, AT2G32500, PGR5, AT4G32590, AT4G28080, CP33, AT4G20980, AT5G27395, AT1G10490, NRP1, AT4G36680, TK1b, AT5G57345, AT1G30580, ABA1, AT3G25805, AT5G57040, AT2G46910, AT3G01060, PCB2, AT3G12930,
AT3G01790, TIM, IMP4, AT3G02650, AT1G16870, EIF3C, AT2G19385, PSRP4, PPD5, AT5G51010, HEMC, Hop1, AT3G08740, AT2G34357, AT4G29590, AT1G48570, SSL4, eIFiso4G2
